Organism: Homo sapiens

Receptors in cell-cell communication lists:
- CCR4 (C-C chemokine receptor type 4): listed by CellTalkDB, ConnectomeDB2025, LIANA consensus, LRdb, NicheNet v2; PMID 10699158, 16137713
- LRP6 (Low-density lipoprotein receptor-related protein 6): listed by CellPhoneDB (via LIANA), CellTalkDB, LIANA consensus, NicheNet v2; PMID 32103204

Ligand: CKLF
Protein name: Chemokine-like factor